Regulon: bexR regulon
Organism: Pseudomonas aeruginosa PAO1
Source: Abasy Atlas
Regulator gene: PA2432, bistable expression regulator BexR

Activated targets (7):
- aprA (PA1249), alkaline metalloproteinase: strong evidence
- bexR (PA2432), bistable expression regulator, BexR: strong evidence
- PA1202, hydrolase: strong evidence
- PA1203, hypothetical protein: strong evidence
- PA1204, NAD(P)H-dependent FMN reductase: strong evidence
- PA1205, quercetin 2,3-dioxygenase: strong evidence
- PA0572, hypothetical protein: strong evidence
